MNXR202757: reaction in the MetaNetX namespace

Reaction: N-(1-deoxy-beta-D-fructopyranos-1-yl)-L-phenylalanine (MNXM1409467) + O2 (MNXM735438) = (2S)-3-phenyl-2-[(E)-{[(2R,3S,4R,5R)-2,3,4,5-tetrahydroxyoxan-2-yl]methylidene}amino]propanoate (MNXM1409468) + H(+) (MNXM1) + H2O2 (MNXM732620)
Mass and charge balanced.
Compounds:
- N-(1-deoxy-beta-D-fructopyranos-1-yl)-L-phenylalanine (MNXM1409467; chebi:228153), C15H21NO7, charge 0, SMILES O=C([O-])[C@H](CC1=CC=CC=C1)[NH2+]C[C@@]1(O)OC[C@@H](O)[C@@H](O)[C@@H]1O
- O2 (MNXM735438; chebi:15379), O2, charge 0, SMILES O=O
- (2S)-3-phenyl-2-[(E)-{[(2R,3S,4R,5R)-2,3,4,5-tetrahydroxyoxan-2-yl]methylidene}amino]propanoate (MNXM1409468; chebi:228154), C15H18NO7, charge -1, SMILES O=C([O-])[C@H](CC1=CC=CC=C1)/N=C/[C@@]1(O)OC[C@@H](O)[C@@H](O)[C@@H]1O
- H(+) (MNXM1; mnx:PROTON), H, charge 1, SMILES [H+]
- H2O2 (MNXM732620; chebi:16240), H2O2, charge 0, SMILES [H]OO[H]

The same reaction in each source database:
- Rhea 77859: N-(1-deoxy-beta-D-fructopyranos-1-yl)-L-phenylalanine + O2 = (2S)-3-phenyl-2-[(E)-{[(2R,3S,4R,5R)-2,3,4,5-tetrahydroxyoxan-2-yl]methylidene}amino]propanoate + H2O2 + H(+)
